Reaction: S-adenosyl-L-homocysteine + precorrin-5 = S-adenosyl-L-methionine + Precorrin 4
Mass and charge balanced.
Compounds:
- S-adenosyl-L-homocysteine (MNXM1102167; chebi:57856), C14H20N6O5S, charge 0, SMILES NC1=NC=NC2=C1N=CN2[C@@H]1O[C@H](CSCC[C@H]([NH3+])C(=O)[O-])[C@@H](O)[C@H]1O
- precorrin-5 (MNXM729931; chebi:77871), C45H47N4O17, charge -7, SMILES CC(=O)C12N/C(=C\C3=[NH+]C(=C(CCC(=O)[O-])[C@]3(C)CC(=O)[O-])C[C@]3(C)N=C(CC4=NC1=C(CC(=O)[O-])[C@@]4(C)CCC(=O)[O-])C(CCC(=O)[O-])=C3CC(=O)[O-])[C@@H](CCC(=O)[O-])[C@]2(C)CC(=O)[O-]
- S-adenosyl-L-methionine (MNXM1363767; chebi:59789), C15H23N6O5S, charge 1, SMILES C[S+](CC[C@H]([NH3+])C(=O)[O-])C[C@H]1O[C@@H](N2C=NC3=C2N=CN=C3N)[C@H](O)[C@@H]1O
- Precorrin 4 (MNXM1368135; seedM:cpd03834), C44H44N4O17, charge -8, SMILES CC(=O)C12N=C(C=C3NC(=C(CCC(=O)[O-])[C@]3(C)CC(=O)[O-])CC3=C(CC(=O)[O-])C(CCC(=O)[O-])=C(CC4=NC1=C(CC(=O)[O-])[C@@]4(C)CCC(=O)[O-])N3)[C@@H](CCC(=O)[O-])[C@]2(C)CC(=O)[O-]

The same reaction in each source database:
- ModelSEED: S-Adenosyl-L-methionine + Precorrin 4 = S-Adenosyl-homocysteine + H+ + Precorrin 5

Names: S-adenosyl-L-methionine:precorrin-4 C11 methyltransferase; CobM; R05181; precorrin-3 methylase; precorrin-4 C11-methyltransferase; precorrin-4 C(11)-methyltransferase
EC numbers: 2.1.1.133 (precorrin-4 C(11)-methyltransferase)
Source identifiers: ModelSEED rxn03514
MetaNetX MNXR198160
